ModelSEED model template for microbial. Each reaction is followed by the functional roles that bring it into a model.

3-Hydroxy-3-(4-methylpent-3-en-1-yl)glutaryl-CoA <=> H2O + Isohexenyl-glutaconyl-CoA (rxn02496; conditional)
NADP + Geraniol <=> NADPH + H+ + Geranial (rxn02557; conditional)
  requires: geraniol dehydrogenase (EC 1.1.1.183)
H2O + NAD + Geranial <=> NADH + 2 H+ + Geranic acid (rxn07875; conditional)
NADP + Nerol <=> NADPH + H+ + Neral (rxn07872; conditional)
  requires: geraniol dehydrogenase (EC 1.1.1.183)
Neral <=> Geranial (rxn07888; gapfilling)
NADP + beta-Citronellol <=> NADPH + H+ + (R)-(+)-Citronellal (rxn07873; conditional)
  requires: geraniol dehydrogenase (EC 1.1.1.183)
H2O + NAD + (R)-(+)-Citronellal <=> NADH + 2 H+ + Citronellate (rxn07876; conditional)
ATP + CoA + Citronellate <=> PPi + AMP + Citronellyl-CoA (rxn07877; conditional)
NADP + (-)-Citronellol <=> NADPH + H+ + (S)-(-)-Citronellal (rxn07874; conditional)
  requires: geraniol dehydrogenase (EC 1.1.1.183)
H2O + NAD + (S)-(-)-Citronellal <=> NADH + 2 H+ + Citronellate (rxn07885; conditional)
3-Hydroxy-3-(4-methylpent-3-en-1-yl)glutaryl-CoA <=> Acetate + 7-Methyl-3-oxo-6-octenoyl-CoA (rxn07879; conditional)
CoA + 7-Methyl-3-oxo-6-octenoyl-CoA <=> Acetyl-CoA + 5-Methylhex-4-enoyl-CoA (rxn07880; conditional)
CoA + 5-Methyl-3-oxo-4-hexenoyl-CoA <=> Acetyl-CoA + Dimethylacryloyl-CoA (rxn07884; conditional)
FAD + 5-Methylhex-4-enoyl-CoA <=> FADH2 + (2E)-5-Methylhexa-2,4-dienoyl-CoA (rxn07881; conditional)
H2O + (2E)-5-Methylhexa-2,4-dienoyl-CoA <=> 3-Hydroxy-5-methylhex-4-enoyl-CoA (rxn07882; conditional)
NAD + 3-Hydroxy-5-methylhex-4-enoyl-CoA <=> NADH + H+ + 5-Methyl-3-oxo-4-hexenoyl-CoA (rxn07883; conditional)
  requires: 3-hydroxyacyl-CoA dehydrogenase (EC 1.1.1.35)
CoA + H+ + Geranic acid <=> H2O + trans-Geranyl-CoA (rxn07886; conditional)
trans-Geranyl-CoA <=> Geranoyl-CoA (rxn07887; conditional)

Name of this pathway: Geraniol degradation